MAP4K1: innate immunity interactions
Curated in InnateDB. Organism: Homo sapiens.

MAP4K1 physically associates with DAPP1 (physical association). anti bait coimmunoprecipitation, B cell, B-lymphoblastoid cell line, PMID 14563325